# C1a-C1b:*-C1a:C1y-C1y
KEGG reaction class RC03266 (atom-type changes at the reaction centre, the different atoms and the matched atoms)

[Substrate-product pairs]
  (2R,3R,5S,6R)-6-(Methyl)-2-(S-pantetheinyl)-carbapenam-3-carboxylate / (2R,3R,5S,6R)-6-(Ethyl)-2-(S-pantetheinyl)-carbapenam-3-carboxylate

[Reactions]
  (2R,3R,5S,6R)-6-(Methyl)-2-(S-pantetheinyl)-carbapenam-3-carboxylate + 2 S-Adenosyl-L-methionine + Reduced acceptor <=> (2R,3R,5S,6R)-6-(Ethyl)-2-(S-pantetheinyl)-carbapenam-3-carboxylate + S-Adenosyl-L-homocysteine + 5'-Deoxyadenosine + L-Methionine + Acceptor (R13358)
  Methylcobalamin + (2R,3R,5S,6R)-6-(Methyl)-2-(S-pantetheinyl)-carbapenam-3-carboxylate + S-Adenosyl-L-methionine <=> Vitamin B12 + (2R,3R,5S,6R)-6-(Ethyl)-2-(S-pantetheinyl)-carbapenam-3-carboxylate + 5'-Deoxyadenosine + L-Methionine (R13415)
